Possible Homo sapiens genes, matched automatically to the figure's text: SLC6A7, CLTC, CLTA, SLC2A1, CLTB

Caption: Schematic representation of a glutamatergic synapse indicating major metabolic pathways identified in the postsynaptic proteome. Proteomic evidence suggests that the glucose transporters GLUT1 and GLUT3 as well as the entire glycolytic pathway (represented as a yellow circle) would be present at the postsynaptic site. Confirmation of this observation with alternative methodological approaches would be required to confidently locate the glycolytic pathway within the PSD. Polysomes, for protein synthesis, and the proteasome, for protein degradation, are shown to represent the enrichment in the PSD of pathways related to protein metabolism. Finally, the traffic of AMPA receptors in and out of the postsynaptic membrane is also shown, indicating the endocytic zones where clathrin-mediated endocytosis of AMPA receptors occurs
Paper: Setting the stage for a role of the postsynaptic proteome in inherited neurometabolic disorders. Àlex Bayés. J Inherit Metab Dis. 2018;41(6):1093-1101. PMC6326985, F1
Pathway figure: Schematic representation of a glutamatergic synapse indicating major metabolic pathways identified in the postsynaptic proteome
